PIPKIGi5 regulation of Hippo/YAP1 signaling pathway
Type I gamma phosphatidylinositol phosphate kinase i5 suppresses YAP1 signaling. Chinmoy Ghosh, et al. J Biol Chem. 2025 Sep;301(9). PMC12444467, F9

Model for PIPKIγi5 regulation of Hippo/YAP1 signaling pathway. PIPKIγi5 interacts with YAP1, inhibiting its nuclear translocation and thereby suppressing YAP1-mediated gene transcription. By facilitating the interaction between YAP1 and 14-3-3 protein, PIPKIγi5 sequesters YAP1 in the cytosol. Therefore, reduction of PIPKIγi5 enhances YAP1 signaling. Schematic diagram was created using BioRender.com. PIPKIγi5, type I gamma phosphatidylinositol phosphate kinase i5; YAP1, Yes-associated protein 1

Possible Homo sapiens genes, matched automatically to the figure's text: YAP1, ANKRD1, AREG, CDX2
